Relations of Homo sapiens ACKR2 in Comparative Toxicogenomics Database, through Pathway Commons
Pathway Commons computed the links between genes from records about chemicals. Many just mean that two genes share a chemical or a treatment in the cited papers.

ACKR2 is affected by Arsenic [PMID 25304211]; CGP 52608 [PMID 28238834]; Lactic Acid [PMID 30851411]; benzo[a]pyrene [PMID 22228805, 23735875, 27901495, 32234424]; bis(2-ethylhexyl) phthalate [PMID 31163220]; bisphenol A [PMID 19371625, 31601247]; cadmium atom [PMID 35301059]; dicrotophos [PMID 28302478]; diethylstilbestrol [PMID 19371625]; genistein [PMID 19371625]; lead(0) [PMID 19921347]; paracetamol [PMID 29067470]; silicon dioxide [PMID 25895662]; zearalenone [PMID 19371625].
ACKR2 is in a complex with RORA.